Organism: Saccharopolyspora erythraea NRRL 2338
Source: RegPrecise 3
Regulator type: Transcription factor
Regulation mode: repressor
Size: 16 genes in 2 operons
Method: comparative genomics reconstruction; positions are relative to the first gene's start codon

Regulated operons:
Operon whiB
  Sites: TCGTGAAAGCATTCACAA at -104 (score 6.1); CCGTGAAAGCATTCACAA at -75 (score 5.7)
  whiB (SACE_6426): WhiB-family transcriptional regulator involved in differentiation and sporulation
Operon COG0644-nuoA-nuoB-nuoCD-nuoCD-nuoE-nuoF-nuoG-nuoH-nuoI-nuoJ-nuoK-nuoL-nuoM-nuoN
  Site: TAGTGAACTCGTTCACAA at -68 (score 5.6)
  COG0644 (SACE_6903): putative NAD-dependent reductase, COG0644
  nuoA (SACE_6902): NADH ubiquinone oxidoreductase chain A (EC 1.6.5.3)
  nuoB (SACE_6901): NADH-ubiquinone oxidoreductase chain B (EC 1.6.5.3)
  nuoCD (SACE_6900): NADH-ubiquinone oxidoreductase chain C, chainD (EC 1.6.5.3)
  nuoCD (SACE_6899): NADH-ubiquinone oxidoreductase chain C, chainD (EC 1.6.5.3)
  nuoE (SACE_6898): NADH-ubiquinone oxidoreductase chain E (EC 1.6.5.3)
  nuoF (SACE_6897): NADH-ubiquinone oxidoreductase chain F (EC 1.6.5.3)
  nuoG (SACE_6896): NADH-ubiquinone oxidoreductase chain G (EC 1.6.5.3)
  nuoH (SACE_6895): NADH-ubiquinone oxidoreductase chain H (EC 1.6.5.3)
  nuoI (SACE_6894): NADH-quinone oxidoreductase, chain I
  nuoJ (SACE_6893): NADH-ubiquinone oxidoreductase chain J (EC 1.6.5.3)
  nuoK (SACE_6892): NADH-ubiquinone oxidoreductase chain K (EC 1.6.5.3)
  nuoL (SACE_6891): NADH-ubiquinone oxidoreductase chain L (EC 1.6.5.3)
  nuoM (SACE_6890): NADH-ubiquinone oxidoreductase chain M (EC 1.6.5.3)
  nuoN (SACE_6889): NADH-ubiquinone oxidoreductase chain N (EC 1.6.5.3)

Regulon: Rex regulon
Biological process: Energy metabolism
Effector: NADH
Regulator family: Rex
Regulator locus tag: SACE_6947
Regulog: Rex - Actinomycetales
